Protoporphyrin-IX biosynthesis in Pisum sativum (Garden pea) (Lathyrus oleraceus)

Class: Porphyrin-containing compound metabolism

Sub-pathway: coproporphyrinogen-III from 5-aminolevulinate
Step 1 of 4: Delta-aminolevulinic acid dehydratase, chloroplastic, gene HEMB, UniProt P30124, EC 4.2.1.24
  2 5-aminolevulinate = porphobilinogen + 2 H2O + H(+) [RHEA:24064] PMID:10913315
  Cofactors: Mg(2+)
  Regulation: Activated by magnesium. Inhibited by succinyl acetone. Enzyme activity may depend on the oligomerization state, where the fully active octamer may dissociate and reassemble into less active lower oligomers.
  Location: Plastid, chloroplast
Step 2 of 4: Porphobilinogen deaminase, chloroplastic, gene HEMC, UniProt Q43082, EC 2.5.1.61
  4 porphobilinogen + H2O = hydroxymethylbilane + 4 NH4(+) [RHEA:13185]
  Cofactors: dipyrromethane
  Location: Plastid, chloroplast
  Function: Tetrapolymerization of the monopyrrole PBG into the hydroxymethylbilane pre-uroporphyrinogen in several discrete steps.
